WIPI2: innate immunity interactions
Curated in InnateDB. Organism: Homo sapiens.

- WIPI2 interacts with TECPR1 (physical association). anti tag coimmunoprecipitation, epithelial cell, embryonic kidney cell line, PMID 21575909